# Cholestane acids

SwissLipids class SLM:000501306.
Parent class: Cholestane derivatives
ChEBI: CHEBI:131840
Lipid structures in the class: 15